Pathway: L-proline biosynthesis
Organism: Persephonella marina (strain DSM 14350 / EX-H1)

Class: Amino-acid biosynthesis

Sub-pathway: L-glutamate 5-semialdehyde from L-glutamate
Step 2 of 2: Gamma-glutamyl phosphate reductase, gene proA (PERMA_1682), UniProt C0QS00, EC 1.2.1.41
  L-glutamate 5-semialdehyde + phosphate + NADP(+) = L-glutamyl 5-phosphate + NADPH + H(+) [RHEA:19541]
  Location: Cytoplasm
  Function: Catalyzes the NADPH-dependent reduction of L-glutamate 5-phosphate into L-glutamate 5-semialdehyde and phosphate. The product spontaneously undergoes cyclization to form 1-pyrroline-5-carboxylate.
  Evidence for the pathway: by sequence model
